Neuroenergetics of traumatic brain injury
Neuroenergetics of traumatic brain injury. Kate Karelina, et al. Concussion. 2016 Mar;1(2):CNC9. PMC6114023, F1

Inflammatory events, such as those induced by traumatic brain injury, activate signaling cascades (including NF-κB and JNK) that phosphorylate and inactivate insulin receptor substrate proteins. Inactivation of insulin receptor substrate proteins, in turn, prevents insulin receptor signaling. One prominent downstream target of insulin signaling is AKT, a neuroprotective kinase that also influences neuronal energy metabolism. Insulin resistance following traumatic brain injury therefore deprives the nervous system of this protective pathway, rendering the individual vulnerable to neurodegeneration and cognitive deficits.
